Target: DPY19L2
Organism: Homo sapiens
Identifier: Q6NUT2
Protein name: Probable C-mannosyltransferase DPY19L2

Regulation collected from pathway and interaction resources:
1. FOXP3 (Forkhead box protein P3) regulates transcription of DPY19L2 [HTRIdb; PMID 20554955]

Intercellular roles and location: intracellular, transmembrane